# ArgR regulon

Organism: Erwinia carotovora subsp. atroseptica SCRI1043
Source: RegPrecise 3
Regulator type: Transcription factor
Regulation mode: repressor
Size: 24 genes in 13 operons
Method: comparative genomics reconstruction; positions are relative to the first gene's start codon

Regulated operons:
- carA-carB. Site: TCTGAATTAATATGCAAA at -49 (score 5.1). Genes: carA (ECA3871): carbamoyl-phosphate synthase small subunit; carB (ECA3870): carbamoyl-phosphate synthase large subunit.
- argA. Sites: AAAGAATAAAAATACAGA at -50 (score 4.5); TACGAATAAAAATGCAAA at -29 (score 4.8). Genes: argA (ECA0999): N-alpha-acetylglutamate synthase.
- argF. Sites: TTTGAATAATTACACATA at -71 (score 4.4); AGTGAATTTTAATTCAAT at -50 (score 5.4). Genes: argF (ECA0384): ornithine carbamoyltransferase.
- argR. Site: ATTGCATAAAAATTCACA at -65 (score 5.3). Genes: argR (ECA0684): arginine repressor.
- hisJ-hisQ-hisM-hisP. Site: AAAGATTTTATAATCAAA at -227 (score 4.2). Genes: hisJ (ECA3050): histidine ABC transporter, substrate-binding protein; hisQ (ECA3049): histidine ABC transporter, permease protein; hisM (ECA3048): histidine ABC transporter, inner membrane permease; hisP (ECA3047): histidine ABC transporter, ATP-binding protein.
- gltB-gltD. Site: AATGCATTTTTATTCGCT at -563 (score 4.8). Genes: gltB (ECA0312): glutamate synthase, large subunit; gltD (ECA0311): glutamate synthase, small subunit.
- artJ. Sites: GATGTAAAAACATGCAAT at -138 (score 3.9); ATCGATTTATTAATCATT at -118 (score 4.1); ATTGCATATAAATTCAAT at -97 (score 5.5). Genes: artJ (ECA2671): arginine ABC transporter, substrate-binding protein.
- artP-artI-artQ-artM. Site: ATTGCATAACTATTCTGC at -62 (score 4). Genes: artP (ECA2667): arginine ABC transporter, ATP-binding protein; artI (ECA2668): arginine ABC transporter, substrate-binding protein; artQ (ECA2669): arginine ABC transporter, permease protein; artM (ECA2670): arginine ABC transporter, permease protein.
- argB-argH. Site: AATGCATGAACATTCGTT at -87 (score 4.1). Genes: argB (ECA0193): acetylglutamate kinase; argH (ECA0194): hypothetical protein.
- argC. Sites: TATCAATATTCATGCATT at -177 (score 4.2); TTTGAATAAAAATACAAT at -156 (score 5.3). Genes: argC (ECA0192): N-acetyl-gamma-glutamyl-phosphate reductase.
- argE. Sites: ATTGTATTTTTATTCAAA at -64 (score 5.3); AATGCATGAATATTGATA at -43 (score 4.2). Genes: argE (ECA0191): acetylornithine deacetylase.
- ECA3537-ECA3538-ECA3539. Sites: TGTGTATTTTTATGCATA at -66 (score 4.9); AGTGCATAAAAAAAGAAA at -45 (score 4). Genes: ECA3537: amino acid-binding protein; ECA3538: polar amino acid ABC transporter, inner membrane subunit; ECA3539: amino acid ABC transporter, ATP-binding protein.
- argD. Sites: AGTGATTTTTTATGCATA at -72 (score 4.8); TATGCATATTTATTGACT at -62 (score 4.6); ATTGACTATATTTTCATT at -51 (score 4.5). Genes: argD (ECA4065): acetylornithine/succinyldiaminopimelate aminotransferase.

Biological process: Arginine biosynthesis; Arginine degradation
Effector: Arginine
Regulator family: ArgR
Regulator locus tag: ECA0684
Regulog: ArgR - Enterobacteriales
